Reaction catalysed:
- 3-oxoisoapionate 4-phosphate + H2O = (2R)-3-phosphoglycerate + glycolate + H(+)
Rhea reactions: 3-oxoisoapionate 4-phosphate + H2O = (2R)-3-phosphoglycerate + glycolate + H(+) (RHEA:57076)
Cofactors recorded on its proteins: Mg(2+) (1)
Pathways recorded on its proteins:
- Carbohydrate metabolism (1)

Swiss-Prot proteins (1 in 1 organisms):
- Xanthobacter versatilis: oiaT (A7IJG7)

This is EC 3.7.1.28, 3-oxoisoapionate-4-phosphate transcarboxylase/hydrolase.
Class: Hydrolases (EC 3.-.-.-) > Acting on carbon-carbon bonds (EC 3.7.-.-) > In ketonic substances (EC 3.7.1.-)
Comments:
- The enzyme, which belongs to the RuBisCO-like-protein (RLP) superfamily, has been characterized from several bacterial species.
- It participates in the degradation of D-apionate.
- The reaction is initiated by decarboxylation to generate a stabilized enediolate intermediate, with the sequestered CO2 carboxylating the adjacent enediolate carbon atom.
- The resulting 3-ketose-1-phosphate intermediate is hydrolyzed, as in the authentic RuBisCO-catalyzed reaction, to generate glycolate and 3-phospho-D-glycerate.
- Stereospecificity of 3-oxoisoapionate 4-phosphate has not been determined.
